geranylgeranyl pyrophosphate
Oryctolagus cuniculus, Comparative Toxicogenomics Database, MeSH C002963

Interactions in context:
- geranylgeranyl pyrophosphate inhibits the reaction [Simvastatin results in increased expression of NOS1 mRNA] (PMID 18441251)
